# Alpha-methylacyl-CoA racemase (gene AMACR, UniProt P70473, HMDBP12669); also called 2-arylpropionyl-CoA epimerase, 2-methylacyl-CoA racemase

Organism: Rattus norvegicus
EC: 5.1.99.4
Specific function: Catalyzes the interconversion of (R)- and (S)-stereoisomers of alpha-methyl-branched-chain fatty acyl-CoA esters (PubMed:8020470, PubMed:9106621). Acts only on coenzyme A thioesters, not on free fatty acids, and accepts as substrates a wide range of alpha-methylacyl-CoAs, including pristanoyl-CoA, trihydroxycoprostanoyl-CoA (an intermediate in bile acid synthesis), and arylpropionic acids like the anti-inflammatory drug ibuprofen (2-(4-isobutylphenyl)propionic acid) but neither 3-methyl-branched nor linear-chain acyl-CoAs (PubMed:8020470, PubMed:9106621).
Domains: CoA_transf_3 (PF02515)

## Reactions
(2S)-2-methylacyl-CoA = (2R)-2-methylacyl-CoA (experimental data)
(25R)-3alpha,7alpha,12alpha-Trihydroxy-5beta-cholestan-26-oyl-CoA = (25S)-3alpha,7alpha,12alpha-Trihydroxy-5beta-cholestan-26-oyl-CoA (experimental data; R08734)
(25R)-3alpha,7alpha-Dihydroxy-5beta-cholestanoyl-CoA = (25S)-3alpha,7alpha-Dihydroxy-5beta-cholestanoyl-CoA (experimental data; R08739)

## Pathways
bile acid biosynthesis; fatty acid metabolism

## Associated metabolites
Bile acid

## Gene Ontology
Biological process: bile acid biosynthetic process; fatty acid metabolic process; bile acid metabolic process
Cellular component: cytoplasm; mitochondrion; peroxisome
Molecular function: alpha-methylacyl-CoA racemase activity; CoA-transferase activity

## References
PMID 7649182, PMID 11060359, PMID 9106621, PMID 9307041, PMID 10770938, PMID 8615858